Relations of Homo sapiens MYO5B in Recon X, through Pathway Commons
These relations were computed from reaction records, so a cited paper may support only one of the underlying steps.

MYO5B catalyses a step that follows the step catalysed by ACAA2 [PMID 3597357, 4062874, 9469587, 9819701, 10407780, 10502673]; ACADM [PMID 2565344, 3597357, 4062874, 10502673]; ACADS [PMID 2565344, 3597357, 4062874, 10502673]; ACAT1 [PMID 676035, 3597357, 4062874, 10502673]; ACOT2 [PMID 3597357, 4062874, 10502673, 11013297]; ACOT7 [PMID 3597357, 4062874, 10502673, 11013297]; ACOT8 [PMID 7567999]; ACSL1 [PMID 8584017, 9784915, 10479480]; ACSL3 [PMID 8584017, 9784915, 10479480]; ACSL4 [PMID 8584017, 9784915, 10479480]; ACSL5 [PMID 8584017, 9784915, 10479480]; ACSS1 [PMID 3597357, 4062874, 10502673, 11150295]; ALDH1B1 [PMID 3597357, 4062874, 10453733, 10502673, 11047755]; ALDH2 [PMID 3597357, 4062874, 10453733, 10502673, 11047755]; ALDH3A2 [PMID 3597357, 4062874, 10453733, 10502673, 11047755]; ALDH6A1 [PMID 1527093, 3597357, 4062874, 10502673, 10947204]; ALDH7A1 [PMID 3597357, 4062874, 10453733, 10502673, 11047755]; ALDH9A1 [PMID 3597357, 4062874, 10453733, 10502673, 11047755]; CFAP410 [PMID 340460, 1735445, 1988962, 2115809, 2355017, 2923620 and 14 more]; COQ3 [PMID 1965190, 3597357, 4062874, 7380842, 10502673, 10777520 and 1 more]; CRAT [PMID 3597357, 3759988, 4062874, 8584017, 10502673, 11257506]; ECHS1 [PMID 3597357, 4062874, 10502673]; ELOVL1 [PMID 8584017, 10970790]; ENTPD1 [PMID 3081514, 3597357, 4062874, 10502673]; ENTPD3 [PMID 3081514, 3597357, 4062874, 10502673].
MYO5B catalyses a step that follows the step catalysed by ENTPD8 [PMID 3081514, 3597357, 4062874, 10502673]; GCDH [PMID 10625688, 13163064, 13630913, 15105273, 15659606, 16040613]; HADH [PMID 3597357, 4062874, 7567999, 7946524, 10502673, 11969204]; HADHB [PMID 3597357, 4062874, 9469587, 9819701, 10407780, 10502673]; HMGCR [PMID 2991281, 8584017]; HSD17B10 [PMID 7567999, 7946524, 11969204]; HSD17B4 [PMID 7567999, 7946524, 11969204]; IDH1 [PMID 1735445, 1988962, 2355017, 6361812, 7892212, 8584017]; IDH2 [PMID 1735445, 1988962, 2355017, 6361812, 7892212, 8584017]; LEFTY1 [PMID 3597357, 4062874, 9214289, 10502673]; MARK1 [PMID 340460, 1735445, 1988962, 2115809, 2355017, 2923620 and 14 more]; MECR [PMID 4452359, 6137188, 7567999, 7834997, 8962082, 11750882]; MLYCD [PMID 3597357, 4062874, 10502673, 12123667, 12955715]; NME1 [PMID 1735445, 1988962, 2355017, 6361812, 7892212, 8584017]; NME1-NME2 [PMID 1735445, 1988962, 2355017, 6361812, 7892212, 8584017]; NME2 [PMID 1735445, 1988962, 2355017, 6361812, 7892212, 8584017]; NME3 [PMID 1735445, 1988962, 2355017, 6361812, 7892212, 8584017]; NME4 [PMID 1735445, 1988962, 2355017, 6361812, 7892212, 8584017]; NME5 [PMID 1735445, 1988962, 2355017, 6361812, 7892212, 8584017]; NME6 [PMID 1735445, 1988962, 2355017, 6361812, 7892212, 8584017]; NME7 [PMID 1735445, 1988962, 2355017, 6361812, 7892212, 8584017]; OLAH [PMID 7567999, 9159116]; PECR [PMID 4452359, 6137188, 7567999, 7834997, 8962082, 11750882]; PFKL [PMID 340460, 1735445, 1988962, 2115809, 2355017, 2923620 and 14 more]; PFKM [PMID 340460, 1735445, 1988962, 2115809, 2355017, 2923620 and 14 more].
MYO5B catalyses a step that follows the step catalysed by PFKP [PMID 340460, 1735445, 1988962, 2115809, 2355017, 2923620 and 14 more]; PGAP1 [PMID 8584017, 14734546]; PKLR [PMID 1735445, 1988962, 2355017, 6361812, 7892212, 8584017]; PKM [PMID 1735445, 1988962, 2355017, 6361812, 7892212, 8584017]; PPCDC [PMID 438652, 6173037, 8584017, 10749848, 10884298, 15026425]; PPCS [PMID 10625688, 13630913, 15105273, 15659606, 16040613]; PYCR1 [PMID 3597357, 4062874, 9214289, 10502673]; PYCR2 [PMID 3597357, 4062874, 9214289, 10502673]; PYCR3 [PMID 3597357, 4062874, 9214289, 10502673]; RPL36A [PMID 10625688, 11923312, 12906824, 13630913, 15105273, 15659606 and 2 more]; SCP2 [PMID 3597357, 4062874, 10502673, 10706581]; SGPL1 [PMID 8584017, 11018465, 14570870]; SLC27A2 [PMID 8584017, 9784915, 10479480]; SLC27A5 [PMID 6639941, 8584017]; SOAT1 [PMID 8407899, 8584017, 15850387]; TUBA8 [PMID 7567999, 7946524, 11969204]; VNN1 [PMID 3597357, 4062874, 10453733, 10502673, 11047755]; VNN2 [PMID 3597357, 4062874, 10453733, 10502673, 11047755]; VNN3P [PMID 3597357, 4062874, 10453733, 10502673, 11047755].
MYO5B catalyses a step that precedes the step catalysed by ACOT8 [PMID 7567999]; ACSL1 [PMID 8584017, 9784915, 10479480]; ACSL3 [PMID 8584017, 9784915, 10479480]; ACSL4 [PMID 8584017, 9784915, 10479480]; ACSL5 [PMID 8584017, 9784915, 10479480]; ALDH1B1 [PMID 3597357, 4062874, 10453733, 10502673, 11047755]; ALDH2 [PMID 3597357, 4062874, 10453733, 10502673, 11047755]; ALDH3A2 [PMID 3597357, 4062874, 10453733, 10502673, 11047755]; ALDH7A1 [PMID 3597357, 4062874, 10453733, 10502673, 11047755]; ALDH9A1 [PMID 3597357, 4062874, 10453733, 10502673, 11047755]; AUH [PMID 3597357, 4062874, 8824301, 10502673]; CFAP410 [PMID 340460, 2115809, 2923620, 3338458, 3597357, 4062874 and 8 more]; ECHS1 [PMID 3597357, 4062874, 8824301, 10502673]; ENTPD1 [PMID 3081514, 3597357, 4062874, 10502673]; ENTPD3 [PMID 3081514, 3597357, 4062874, 10502673]; ENTPD8 [PMID 3081514, 3597357, 4062874, 10502673]; GCDH [PMID 10625688, 13163064, 13630913, 15105273, 15659606, 16040613]; HADH [PMID 7567999, 7946524, 11969204]; HADHB [PMID 3597357, 4062874, 8824301, 10502673]; HSD17B10 [PMID 7567999, 7946524, 11969204]; HSD17B4 [PMID 7567999, 7946524, 11969204]; LEFTY1 [PMID 3597357, 4062874, 9214289, 10502673]; MARK1 [PMID 340460, 2115809, 2923620, 3338458, 3597357, 4062874 and 8 more]; MECR [PMID 4452359, 6137188, 7567999, 7834997, 8962082, 11750882]; MSMO1 [PMID 7946524, 11969204].
MYO5B catalyses a step that precedes the step catalysed by OLAH [PMID 7567999, 9159116]; PECR [PMID 4452359, 6137188, 7567999, 7834997, 8962082, 11750882]; PFKL [PMID 340460, 2115809, 2923620, 3338458, 3597357, 4062874 and 8 more]; PFKM [PMID 340460, 2115809, 2923620, 3338458, 3597357, 4062874 and 8 more]; PFKP [PMID 340460, 2115809, 2923620, 3338458, 3597357, 4062874 and 8 more]; PPCDC [PMID 438652, 6173037, 8584017, 10625688, 10749848, 10884298 and 6 more]; PYCR1 [PMID 3597357, 4062874, 9214289, 10502673]; PYCR2 [PMID 3597357, 4062874, 9214289, 10502673]; PYCR3 [PMID 3597357, 4062874, 9214289, 10502673]; SLC27A2 [PMID 8584017, 9784915, 10479480]; SLC27A5 [PMID 6639941, 8584017]; TUBA8 [PMID 7567999, 7946524, 11969204]; VNN1 [PMID 3597357, 4062874, 10453733, 10502673, 11047755]; VNN2 [PMID 3597357, 4062874, 10453733, 10502673, 11047755]; VNN3P [PMID 3597357, 4062874, 10453733, 10502673, 11047755].
MYO5B controls consumption of 14-demethyllanosterol [PMID 7946524, 11969204]; 3,4-dihydroxymandelaldehyde [PMID 3466164, 10424772, 11958479]; 3,4-dihydroxymandelic acid [PMID 3466164, 10424772, 11958479]; 4,4-dimethyl-5alpha-cholesta-8,14,24-trien-3beta-ol [PMID 7946524, 11969204]; N-[(R)-4-phosphonatopantothenoyl]-L-cysteinate(3-) [PMID 10625688, 13630913, 15105273, 15659606, 16040613]; N-[(R)-pantothenoyl]-L-cysteinate [PMID 10625688, 13630913, 15105273, 15659606, 16040613]; coenzyme A(4-) [PMID 8584017]; coenzyme Q10 [PMID 3597357, 4062874, 10502673]; hexadecanoic acid [PMID 8584017]; palmitoyl-[acyl-carrier protein] [PMID 7567999]; propionyl-CoA(4-) [PMID 3597357, 4062874, 10502673]; trans-Hexadec-2-enoyl-[acp] [PMID 7567999]; trans-Tetradec-2-enoyl-[acp] [PMID 7567999].
MYO5B controls production of 14-demethyllanosterol [PMID 7946524, 11969204]; 3,4-dihydroxymandelaldehyde [PMID 3466164, 10424772, 11958479]; 3,4-dihydroxymandelic acid [PMID 3466164, 10424772, 11958479]; 4,4-dimethyl-5alpha-cholesta-8,14,24-trien-3beta-ol [PMID 7946524, 11969204]; N-[(R)-4-phosphonatopantothenoyl]-L-cysteinate(3-) [PMID 10625688, 13630913, 15105273, 15659606, 16040613]; N-[(R)-pantothenoyl]-L-cysteinate [PMID 10625688, 13630913, 15105273, 15659606, 16040613]; acryloyl-CoA(4-) [PMID 3597357, 4062874, 10502673]; adenosine 5'-monophosphate [PMID 8584017]; palmitoyl-CoA(4-) [PMID 8584017]; palmitoyl-[acyl-carrier protein] [PMID 7567999]; trans-Hexadec-2-enoyl-[acp] [PMID 7567999]; trans-Tetradec-2-enoyl-[acp] [PMID 7567999]; ubiquinol-10 [PMID 3597357, 4062874, 10502673].